Regulation of B cell receptor (BCR) signaling on B cell survival
Dysregulation of Cell Survival in Diffuse Large B Cell Lymphoma: Mechanisms and Therapeutic Targets. Yi Miao, et al. Front Oncol. 2019;9:107. PMC6406015, F1

Regulation of B cell receptor (BCR) signaling on B cell survival. Antigen dependent BCR signaling engages several downstream pathways, which include the NF-κB pathway, PI3K/AKT/mTOR pathway, NFAT pathway, and MAPK/ERK pathway. NF-κB activation promotes transcription of the pro-survival genes including BCL2, BFL1, cellular inhibitor of apoptosis protein (cIAP) 1, cIAP2, X-linked inhibitor of apoptosis protein (XIAP) and so on. Additionally, NF-κB antagonizes the function of p53, thereby decreasing p53-mediated cell apoptosis. Activated AKT phosphorylates forkhead box class O family member transcription factors (FOXOs), suppressing the transcription of target genes including pro-apoptosis gene BIM. AKT activation also results in the activation of pro-survival MCL1. Moreover, AKT mediates the phosphorylation of the pro-apoptotic BCL2 family member BAD, and blocks BAD-induced cell apoptosis. The activation of mTOR complex 1 (mTORC1), which suppresses BAD, could be induced by AKT activation or CARD11 activation. Tonic BCR signaling triggers activation of the PI3K/AKT pathway and also promotes cell survival. BTK, Bruton tyrosine kinase; DAG, diacylglycerol; IP3, inositol trisphosphate; PIP2, phosphatidylinositol-4,5-bisphosphate; PIP3, phosphatidylinositol (3,4,5)-trisphosphate; PKCβ, protein kinase C β; PLCλ2, phospholipase λ2; SYK, spleen tyrosine kinase.

Possible Homo sapiens genes, matched automatically to the figure's text: BCR, CD79A, CD79B, CD19, SYK, BTK, RASGRP1, RASGRP3, BCL10, CARD11, MALT1, BCL2, BAD, GSK3B, CAP1, CAP2, XIAP, MCL1
